Possible Homo sapiens genes, matched automatically to the figure's text: GABPA, NFE2L2, KEAP1, IRF6, STS, PYCARD, NLRP3, HMOX1, IL1A, IL1B, IL18

Caption: Schematic diagram of the mechanism by which TT-55 suppresses NLRP3 inflammasome expression and alleviates inflammatory and oxidative responses through activation of the Nrf2 signaling pathway
Paper: Phaseolorin J Alleviates Cellular Inflammation and Oxidative Stress by Inhibiting NLRP3 Inflammasome Expression via the Nrf2/HO-1 Pathway. Yuanjie Chen, et al. Mar Drugs. 2026 Apr;24(4). PMC13118055, F6
Pathway figure: Phaseolorin J Alleviates Cellular Inflammation and Oxidative Stress by Inhibiting NLRP3 Inflammasome Expression via the Nrf2/HO-1 Pathway
